Organism: Bacteroides plebeius DSM 17135
Source: RegPrecise 3
Regulator type: RNA regulatory element
Size: 2 genes in 1 operons
Method: comparative genomics reconstruction; positions are relative to the first gene's start codon

Regulated operons:
Operon thiS-thiE
  Element: AAAGTAAACAAAGGG... at -156 (score 68.6)
  thiS (BACPLE_03488): Sulfur carrier protein ThiS
  thiE (BACPLE_03487): Thiamin-phosphate pyrophosphorylase (EC 2.5.1.3)

Regulon: TPP regulon
Biological process: Thiamine biosynthesis
Effector: Thiamine pyrophosphate
Regulator family: RF00059
Regulog: TPP - Bacteroidaceae
